N2,N5-Dibenzoyl-L-ornithine
KEGG compound C03712
Also called: L-Ornithuric acid

## Properties
Formula: C19H20N2O4
Exact mass: 340.1423
Mol weight: 340.37

## Reactions
2 Benzoyl-CoA + L-Ornithine <=> 2 CoA + N2,N5-Dibenzoyl-L-ornithine (R00664, EC 2.3.1.127)

## Cross-references
CAS: 495-46-5
PubChem: 6480
ChEBI: 16305
J-GLOBAL: J15.207B
